MNXR100904: Ketol-acid reductoisomerase, (R)-2,3-Dihydroxy-3-methylbutanoate forming

Reaction: 3-hydroxy-3-methyl-2-oxobutanoate (MNXM1638) + H(+) (MNXM1) + NADPH (MNXM738702) = NADP(+) (MNXM5) + (2R)-2,3-dihydroxy-3-methylbutanoate (MNXM734)
Mass and charge balanced.
Compounds:
- 3-hydroxy-3-methyl-2-oxobutanoate (MNXM1638; chebi:11812), C5H7O4, charge -1, SMILES CC(C)(O)C(=O)C(=O)[O-]
- H(+) (MNXM1; mnx:PROTON), H, charge 1, SMILES [H+]
- NADPH (MNXM738702; chebi:57783), C21H26N7O17P3, charge -4, SMILES NC(=O)C1=CN([C@@H]2O[C@H](COP(=O)([O-])OP(=O)([O-])OC[C@H]3O[C@@H](N4C=NC5=C4N=CN=C5N)[C@H](OP(=O)([O-])[O-])[C@@H]3O)[C@@H](O)[C@H]2O)C=CC1
- NADP(+) (MNXM5; chebi:58349), C21H25N7O17P3, charge -3, SMILES NC(=O)C1=CC=C[N+]([C@@H]2O[C@H](COP(=O)([O-])OP(=O)([O-])OC[C@H]3O[C@@H](N4C=NC5=C4N=CN=C5N)[C@H](OP(=O)([O-])[O-])[C@@H]3O)[C@@H](O)[C@H]2O)=C1
- (2R)-2,3-dihydroxy-3-methylbutanoate (MNXM734; chebi:49072), C5H9O4, charge -1, SMILES CC(C)(O)[C@@H](O)C(=O)[O-]
EC numbers: 1.1.1.86 (ketol-acid reductoisomerase (NADP(+)))

The same reaction in each source database:
- BiGG KARI_23dhmb (Ketol-acid reductoisomerase, (R)-2,3-Dihydroxy-3-methylbutanoate forming): (R)-2,3-Dihydroxy-3-methylbutanoate + Nicotinamide adenine dinucleotide phosphate = 3-Hydroxy-3-methyl-2-oxobutanoic acid + H+ + Nicotinamide adenine dinucleotide phosphate - reduced
- KEGG R04440 ((R)-2,3-dihydroxy-3-methylbutanoate:NADP+ oxidoreductase (isomerizing)): (R)-2,3-Dihydroxy-3-methylbutanoate + NADP+ <=> 3-Hydroxy-3-methyl-2-oxobutanoic acid + NADPH + H+
- Rhea 31139: (2R)-2,3-dihydroxy-3-methylbutanoate + NADP(+) = 3-hydroxy-3-methyl-2-oxobutanoate + NADPH + H(+)
- SABIO-RK 8850: NADP+ + (R)-2,3-Dihydroxy-3-methylbutanoate = H+ + NADPH + 3-Hydroxy-3-methyl-2-oxobutanoate
- ModelSEED rxn03068 ((R)-2,3-Dihydroxy-3-methylbutanoate:NADP+ oxidoreductase (isomerizing); (R)-2,3-Dihydroxy-3-methylbutanoate:NADP+ oxidoreductase; (isomerizing); R04440): NADP + 2,3-Dihydroxy-isovalerate = NADPH + H+ + 2-Oxo-3-hydroxyisovalerate
- ModelSEED rxn31757 ((R)-2,3-Dihydroxy-3-methylbutanoate:NADP+ oxidoreductase; (R)-2,3-Dihydroxy-3-methylbutanoate:NADP+ oxidoreductase (isomerizing); (isomerizing); rxn807_p): NADP + 2,3-Dihydroxy-isovalerate = NADPH + H+ + 2-Oxo-3-hydroxyisovalerate
- ModelSEED rxn31760 ((R)-2,3-Dihydroxy-3-methylbutanoate:NADP+ oxidoreductase; (R)-2,3-Dihydroxy-3-methylbutanoate:NADP+ oxidoreductase (isomerizing); (isomerizing); rxn807_m): NADP + 2,3-Dihydroxy-isovalerate = NADPH + H+ + 2-Oxo-3-hydroxyisovalerate
- ModelSEED rxn31783 ((R)-2,3-Dihydroxy-3-methylbutanoate:NADP+ oxidoreductase; (R)-2,3-Dihydroxy-3-methylbutanoate:NADP+ oxidoreductase (isomerizing); (isomerizing); rxn807_c): NADP + 2,3-Dihydroxy-isovalerate = NADPH + H+ + 2-Oxo-3-hydroxyisovalerate
- ModelSEED rxn35530 (ketol-acid reductoisomerase, (R)-2,3-Dihydroxy-3-methylbutanoate forming; R_KARI_LPAREN_23dhmb_RPAREN_): NADPH + H+ + 2-Oxo-3-hydroxyisovalerate = NADP + (R)-2,3-Dihydroxy-3-methylbutanoate
